Organism: Homo sapiens

Regulation collected from pathway and interaction resources:
- MYC (Myc proto-oncogene protein) activates [this gene product] [SPIKE; PMID 17093053]

Intercellular roles and location: intracellular, transmembrane, transmembrane predicted

Target: FKBP11
Identifier: Q9NYL4
Protein name: Peptidyl-prolyl cis-trans isomerase FKBP11